FAM72D (Homo sapiens): relations recorded in Comparative Toxicogenomics Database

FAM72D is affected by (+)-catechin [PMID 24763279]; 2-methylcholine [PMID 21179406]; 2-palmitoylglycerol [PMID 37199045]; Dasatinib [PMID 20579391]; N-Nitrosopyrrolidine [PMID 32234424]; Resveratrol [PMID 23557933]; aflatoxin B1 [PMID 27153756, 32234424]; all-trans-retinoic acid [PMID 33167477]; bis(2-chloroethyl) sulfide [PMID 25102026]; cadmium atom [PMID 24376830]; calcitriol [PMID 21592394]; cisplatin [PMID 27594783]; diallyl trisulfide [PMID 34995734]; dioxygen [PMID 26516004]; hydrogen peroxide [PMID 21179406]; paracetamol [PMID 29067470]; perfluorooctanoic acid [PMID 36326898]; propanal [PMID 26079696]; sunitinib [PMID 31533062]; testosterone [PMID 21592394]; valproic acid [PMID 29154799].